A KEGG ortholog group

Functional classification:
- KEGG Orthology (KO) > Brite Hierarchies > Protein families: genetic information processing > Spliceosome
- KEGG Orthology (KO) > Brite Hierarchies > Protein families: genetic information processing > Chaperones and folding catalysts
- Enzymes > 5. Isomerases > 5.2  cis-trans-Isomerases > 5.2.1  cis-trans Isomerases (only sub-subclass identified to date) > 5.2.1.8  peptidylprolyl isomerase
- Spliceosome > Complex C > Other components > PPlases
- Chaperones and folding catalysts > Protein folding catalysts > Peptidyl prolyl isomerase > Cyclophilin

The ortholog described above: peptidylprolyl isomerase domain and WD repeat-containing protein 1
KEGG ortholog K12736
Symbol: PPWD1
EC: 5.2.1.8

Genes in model organisms:
- Homo sapiens (human): PPWD1
- Mus musculus (house mouse): Ppwd1
- Drosophila melanogaster (fruit fly): CG3511
- Caenorhabditis elegans (nematode): cyn-15
- Arabidopsis thaliana (thale cress): CYP71
- Rattus norvegicus (rat): Ppwd1
- Danio rerio (zebrafish): ppwd1
- Schizosaccharomyces pombe (fission yeast): cyp9
- Oryza sativa japonica (Japanese rice): 4346298

Cross-references:
- GO: 0003755

References:
- Davis TL et al. The crystal structure of human WD40 repeat-containing peptidylprolyl isomerase (PPWD1). FEBS J 275:2283-95 (2008) doi:10.1111/j.1742-4658.2008.06381.x
- Li H and Luan S. The cyclophilin AtCYP71 interacts with CAF-1 and LHP1 and functions in multiple chromatin remodeling processes. Mol Plant 4:748-58 (2011) doi:10.1093/mp/ssr036
